Reaction: Losartan-M4 (glucuronide derivative) [side 1] = Losartan-M4 (glucuronide derivative) [side 2]
Mass and charge balanced. Transport between compartments.
Compounds:
- Losartan-M4 (glucuronide derivative) (MNXM744777; biggM:lstnm4), C28H29ClN6O8, charge 0, SMILES CCCCC1=NC(Cl)=C(C(=O)O)N1CC1=CC=C(C2=CC=CC=C2C2=NN(C3OC(C(=O)O)C(O)C(O)C3O)N=N2)C=C1

The same reaction in each source database:
- BiGG: Losartan-M4 (glucuronide derivative) [model boundary] = Losartan-M4 (glucuronide derivative) [extracellular]
- BiGG: Losartan-M4 (glucuronide derivative) [endoplasmic reticulum] = Losartan-M4 (glucuronide derivative) [cytosol]
- BiGG: Losartan-M4 (glucuronide derivative) [extracellular] = Losartan-M4 (glucuronide derivative) [cytosol]
- VMH: Losartan-M4 (glucuronide derivative) [cytosol] => Losartan-M4 (glucuronide derivative) [endoplasmic reticulum]
- VMH: Losartan-M4 (glucuronide derivative) [extracellular] => Losartan-M4 (glucuronide derivative) [cytosol]
- VMH: Losartan-M4 (glucuronide derivative) [cytosol] => Losartan-M4 (glucuronide derivative) [extracellular]
- VMH: Losartan-M4 (glucuronide derivative) [extracellular] => Losartan-M4 (glucuronide derivative) [periplasm]

Names: Exchange reaction for Losartan-M4 (glucuronide derivative) in hepatic vein; Efflux of Losartan-M4 (glucuronide derivative) into hepatic vein

Source identifiers: BiGG EX_lstnm4_e, BiGG LSTNM4itr, BiGG LSTNM4tev, VMH LSTNM4itr, VMH LSTNM4t, VMH LSTNM4tev, VMH LSTNM4tex
MetaNetX MNXR156891
